L-tryptophan biosynthesis in Nautilia profundicola (strain ATCC BAA-1463 / DSM 18972 / AmH)

Class: Amino-acid biosynthesis

Sub-pathway: L-tryptophan from chorismate
Step 4 of 5: Indole-3-glycerol phosphate synthase, gene trpC (NAMH_1219), UniProt B9LAF4, EC 4.1.1.48
  1-(2-carboxyphenylamino)-1-deoxy-D-ribulose 5-phosphate + H(+) = (1S,2R)-1-C-(indol-3-yl)glycerol 3-phosphate + CO2 + H2O [RHEA:23476]
  Evidence for the pathway: by sequence model
